Organism: Homo sapiens

Receptors in cell-cell communication lists:
LY6G6F (Lymphocyte antigen 6 complex locus protein G6f): listed by Cellinker (via LIANA), NicheNet v2
GP5 (Platelet glycoprotein V): listed by NicheNet v2

Ligand: LAYN
Protein name: Layilin